Biosynthesis of phomacin D, phomacin E in Parastagonospora nodorum SN15

Organism: Parastagonospora nodorum SN15 (NCBI taxon 321614)
Biosynthetic class: PKS; NRPS, Type I
Locus: CH445325.1, positions 714900-745000
Annotation: completeness unknown, quality questionable.

Compounds
- phomacin D: SMILES CC1=C[C@H]2C=C(C)[C@@H](C)[C@H]3[C@H](CC(C)C)NC(=O)[C@@]23C(=O)CCC(=O)C[C@@H](CO)C1; database ids npatlas:NPA032034, pubchem:156582743
- phomacin E: SMILES CC1=C[C@H]2C=C(C)[C@@H](C)[C@H]3[C@H](CC(C)C)NC(=O)[C@@]23C(=O)CC(=O)C(=O)C[C@@H](CO)C1; database ids npatlas:NPA032035

Genes, in cluster order
- SNOG_00306 (EAT91801.1): hypothetical protein. predicted role: biosynthetic, additional; domains p450
- SNOG_00307 (EAT91802.1): hypothetical protein
- SNOG_00308 (EAT91803.2): hypothetical protein. predicted role: biosynthetic; domain order PKS_KS(Iterative-KS) - PKS_AT - PKS_DH - cMT - PKS_KR - PKS_PP - Condensation_LCL - AMP-binding - PP-binding - TD
- SNOG_00309 (EAT91804.2): hypothetical protein. predicted role: biosynthetic, additional
- SNOG_00310 (EAT91805.1): hypothetical protein
- SNOG_00311 (EAT91806.2): hypothetical protein. predicted role: biosynthetic, additional; domain order PKS_ER
- SNOG_00312 (EAT91807.1): hypothetical protein. predicted role: biosynthetic, additional
- SNOG_00313 (EAT91808.1): hypothetical protein. predicted role: biosynthetic, additional; domains Abhydrolase_6
- SNOG_00314 (EAT91809.2): hypothetical protein. predicted role: transport

References: PMID 31815421, doi:10.1021/acschembio.9b00791